Reaction: 3'-hydroxyechinenone,donor:oxygen oxidoreductase (phoenicoxanthin-forming)
KEGG reaction R07566

## Equation
3'-Hydroxyechinenone + 2 Reduced acceptor + 2 Oxygen <=> Phoenicoxanthin + 2 Acceptor + 3 H2O

## Compounds
H2O (C00001, H2O)
Oxygen (C00007, O2)
Acceptor (C00028)
Reduced acceptor (C00030)
3'-Hydroxyechinenone (C15965, C40H54O2)
Phoenicoxanthin (C15967, C40H52O3)

## Substrate-product pairs
3'-Hydroxyechinenone / Phoenicoxanthin (RC01991)

## Pathways
Carotenoid biosynthesis (map00906)
Biosynthesis of secondary metabolites (map01110)

## Enzymes
zeaxanthin 4-ketolase (EC 1.14.99.64)

## Orthologs
beta-carotene/zeaxanthin 4-ketolase (crtW, BKT, K09836)

## Comment
beta-carotene ketolase(crtW)
